Branched-Unphos-Amylopectin-Tails (cpd22470) in ModelSEED biochemistry

Synonyms: an exposed unphosphorylated, (alpha-1,6)-branched malto-oligosaccharide tail on amylopectin

MetaCyc Branched-Unphos-Amylopectin-Tails

Formed in:
- H2O + CPD-13198 <=> Maltose + Branched-Unphos-Amylopectin-Tails (rxn22741, EC 3.2.1.-)
Consumed in:
- H2O + Branched-Unphos-Amylopectin-Tails <=> Amylopectin + Linear-Malto-Oligosaccharides (rxn22743, EC 3.2.1.68)